A compound

## Properties
  Formula: C15H10O8
  Exact mass: 318.0376
  Mol weight: 318.23

## Classification
  Lipids > PK  Polyketides > PK12 Flavonoids > PK1211 Flavones and Flavonols
  Phytochemical compounds > Flavonoids > Flavonoids > Flavonols

The compound described above: Quercetagetin
KEGG compound C10122
Also called: 6-Hydroxyquercetin

## Cross-references
  CAS: 90-18-6
  PubChem: 12308
  ChEBI: 8695
  LIPIDMAPS: LMPK12112983
  KNApSAcK: C00004677
  PDB-CCD: MYU[PDBj]
  NIKKAJI: J10.601A
